# References for The Bdelloplast Pore (Bdelloplast Pore) Family (TC 9.C.11)

Fenton, A.K., M. Kanna, R.D. Woods, S.I. Aizawa, and R.E. Sockett. (2010). Shadowing the actions of a predator: backlit fluorescent microscopy reveals synchronous nonbinary septation of predatory Bdellovibrio inside prey and exit through discrete bdelloplast pores. J. Bacteriol. 192: 6329-6335.